Reaction: Isoguanosine 5'-diphosphate + phosphoenolpyruvate = Isoguanosine 5'-triphosphate + pyruvate
Not balanced or not checked.
Compounds:
- Isoguanosine 5'-diphosphate (MNXM168024; sabiorkM:23796)
- phosphoenolpyruvate (MNXM73; chebi:58702), C3H2O6P, charge -3, SMILES C=C(OP(=O)([O-])[O-])C(=O)[O-]
- Isoguanosine 5'-triphosphate (MNXM168025; sabiorkM:23802)
- pyruvate (MNXM23; chebi:15361), C3H3O3, charge -1, SMILES CC(=O)C(=O)[O-]

The same reaction in each source database:
- SABIO-RK: Phosphoenolpyruvate + Isoguanosine 5'-diphosphate = Pyruvate + Isoguanosine 5'-triphosphate

Names: pyruvate kinase
EC numbers: 2.7.1.40 (pyruvate kinase)
Source identifiers: SABIO-RK 9758
MetaNetX MNXR133971
